SynGO synapse annotation of Git1
GO-CAM causal activity model. Organism: Rattus norvegicus.
Rationale: Fig 2a-c GIT1 is important for maintaining GABAa receptors at surface. Literal "GIT1 knockdown neurons exhibited a significant decrease in surface GABAAR and VGAT cluster area compared to control (Figures 2A-2C), suggesting a possible role for GIT1 fig S4 a-e GIT1 is essential for inhibitory synaptic transmission Literal "Analysis of spontaneous IPSC (sIPSC) traces from these cells revealed that GIT1 or bPIX knockdown, or inhibition of PAK all caused a considerable decrease in sIPSC amplitude compared to control neurons fig 6 a-e GIT1 is essential for inhibitory synaptic transmission Literal "To further explore the impact of inhibiting the GIT1 signaling pathway, we measured the impact on miniature IPSCs (mIPSCs). We recorded mIPSCs from neurons transfected with control or GIT1 RNAi (Figures 6A-6E). Analysis of traces from these neurons showed that knockdown of GIT1 caused a significant decrease in both mIPSC amplitude and frequency, which could be rescued with RNAi resistant hGIT1, again showing the specificity of the RNAi knockdown.". Experimental description: All the experiments were done in rat cultured neurons Literal "Cultures of cortical and hippocampal neurons were prepared from E18 Sprague-Dawley rat embryos as described previously"
Gene products: Git1

Annotated activities:
1. structural constituent of postsynaptic specialization, enabled by Git1 [RNAi, cell-based assay, confocal microscopy, patch-clamp recording: PMID 25284783]
   occurs in: GABA-ergic synapse (part of cerebral cortex) [PMID 25284783]